ACSM5, acyl-CoA synthetase medium-chain family member 5 (Macaca mulatta)
============================================================

Lipid-related gene in the LIPID MAPS Proteome Database (LMP013725). Gene ID 696124.

Alternate names: acyl-CoA synthetase medium-chain family member 5;
Map Location: chromosome:20